Arachidonic acid (AA, ARA) oxylipin metabolism
Homo sapiens pathway, WikiPathways WP5155
Classified as: eicosanoid metabolic pathway

Arachidonic acid (AA or ARA) oxylipin metabolism by the CYP, COX, and LOX enzymes.

Interactions (the order is not curated; it follows the arrows of the diagram):
1. ARA leads to PGH2 (catalysed by (COX1 (PTGS1), COX2 (PTGS2)))
2. ARA leads to 15(R)-HpETE (catalysed by COX2 (PTGS2))
3. ARA is converted to 5-HpETE (catalysed by LOX)
4. ARA leads to 16-HETE (catalysed by CYP omega-hydrolase)
5. ARA leads to 17-HETE (catalysed by CYP omega-hydrolase)
6. ARA leads to 18-HETE (catalysed by CYP omega-hydrolase)
7. ARA leads to 8-HpETE (catalysed by LOX)
8. ARA leads to 19-HETE (catalysed by CYP omega-hydrolase)
9. ARA leads to 9-HpETE (catalysed by LOX)
10. ARA leads to 20-HETE (catalysed by CYP omega-hydrolase)
11. ARA leads to 11-HpETE (catalysed by LOX)
12. ARA leads to 5(6)-EpETrE (catalysed by CYP)
13. ARA leads to 12-HpETE (catalysed by LOX)
14. ARA leads to 8(9)-EpETrE (catalysed by CYP)
15. ARA leads to 11(12)-EpETrE (catalysed by CYP)
16. ARA leads to 14(15)-EpETrE (catalysed by CYP)
17. ARA leads to 15-HpETE (catalysed by LOX)
18. PGH2 leads to PGE2
19. PGH2 is converted to PGF2alpha
20. PGH2 is converted to TXA2 (catalysed by TBXAS1)
21. PGH2 leads to PGD2
22. PGH2 is converted to PGI2
23. PGH2 is converted to 12-HHTrE
24. PGE2 is converted to PGA2
25. PGE2 is converted to 15-keto-PGE2
26. PGE2 leads to PGB2
27. PGE2 is converted to PGF2alpha
28. PGE2 is converted to tetranor-PGEM
29. 15-keto-PGE2 is converted to 13,14-dihydro-15-keto-PGE2
30. PGF2alpha is converted to 15-keto-PGF2alpha
31. 15-keto-PGF2alpha is converted to 13,14-dihydro-15-keto-PGF2alpha
32. TXA2 is converted to TXB2
33. TXB2 is converted to tetranor-TXB2
34. TXB2 is converted to 2,3-dinor-TXB2
35. TXB2 leads to 11-dehydro-TXB2
36. PGD2 is converted to PGJ2
37. PGD2 leads to Δ12-PGD2
38. PGD2 is converted to 15-keto-PGD2
39. PGJ2 is converted to 11beta-PGF2alpha
40. PGJ2 is converted to delta(12)-PGJ2
41. delta(12)-PGJ2 is converted to 15-deoxy-delta(12,14)-PGJ2
42. Δ12-PGD2 leads to 15d-PGD2
43. 15-keto-PGD2 is converted to 13,14-dihydro-15-keto-PGD2
44. PGI2 is converted to 6-keto-PGF1alpha
45. 15(R)-HpETE is converted to 15-epi-LXA4
46. 15(R)-HpETE is converted to 15-epi-LXB4
47. 5-HpETE is converted to 5-HETE
48. 5-HpETE is converted to LTA4
49. 5-HETE is converted to 5,20-DiHETE
50. 5-HETE is converted to 5-oxo-ETE
51. 5-HETE is converted to 5,15-DiHETE
52. LTA4 is converted to LTB4
53. LTA4 is converted to LTC4
54. LTA4 leads to LXA4
55. LTA4 leads to LXB4
56. LTB4 is converted to 20-hydroxy-LTB4
57. 20-hydroxy-LTB4 is converted to 20-carboxy-LTB4
58. LTC4 is converted to LTD4
59. LTD4 is converted to LTE4
60. LTE4 is converted to LTF4
61. 8-HpETE is converted to 8-HETE
62. 8-HETE is converted to 8-oxo-ETE
63. 9-HpETE is converted to 9-HETE
64. 11-HpETE is converted to 11-HETE
65. 11-HETE is converted to 11-oxo-ETE
66. 5(6)-EpETrE is converted to 5,6-DiHETrE (catalysed by EPHX2)
67. 12-HpETE is converted to HXA3
68. 12-HpETE is converted to HXB3
69. 12-HpETE leads to 12-HETE
70. HXA3 is converted to Trioxilin A3
71. HXB3 is converted to Trioxilin B3
72. 12-HETE is converted to 12-oxo-ETE
73. 12-HETE is converted to 5,12-DiHETE
74. 12-HETE leads to Tetranor 12-HETE
75. 12-HETE leads to 12,20-DiHETE
76. 8(9)-EpETrE is converted to 8,9-DiHETrE (catalysed by EPHX2)
77. 11(12)-EpETrE is converted to 11,12-DiHETrE (catalysed by EPHX2)
78. 14(15)-EpETrE is converted to 14,15-DiHETrE (catalysed by EPHX2)
79. 15-HpETE leads to LXA4
80. 15-HpETE leads to LXB4
81. 15-HpETE is converted to 15-HETE
82. 15-HpETE is converted to EXA4
83. 15-HETE is converted to 15-oxo-ETE
84. 15-HETE leads to 8,15-DiHETE
85. EXA4 is converted to EXC4
86. EXC4 is converted to EXD4
87. EXD4 is converted to EXE4

Also drawn, without a connecting line: COX1 (PTGS1); COX2 (PTGS2); ASA

Genes and proteins (5): LOX, PTGS1, PTGS2, EPHX2, TBXAS1

Metabolites: EXA4 (CHEBI:63983), Trioxilin A3 (PubChem-compound 5283208), 15-keto-PGF2alpha (PubChem-compound 5280887), TXA2 (CHEBI:15627), HXA3 (CHEBI:36190), 5,15-DiHETE (CHEBI:91286), 5,6-DiHETrE (CHEBI:63974), 11beta-PGF2alpha (PubChem-compound 5280886), Tetranor 12-HETE (HMDB60055), PGA2 (CHEBI:133370), 5,12-DiHETE (CHEBI:15647), 13,14-dihydro-15-keto-PGE2 (PubChem-compound 5280711), 5(6)-EpETrE (PubChem-compound 5283202), 6-keto-PGF1alpha (PubChem-compound 5280888), PGD2 (CHEBI:15555), delta(12)-PGJ2 (PubChem-compound 5280885), 2,3-dinor-TXB2 (PubChem-compound 5283138), 11-dehydro-TXB2 (PubChem-compound 5280891), 8(9)-EpETrE (PubChem-compound 5283203), 15-deoxy-delta(12,14)-PGJ2 (PubChem-compound 5311211), 11-oxo-ETE (Wikidata Q27162742), 16-HETE (Wikidata Q27070786), PGE2 (CHEBI:15551), 14,15-DiHETrE (CHEBI:63966), ASA (CHEBI:15365), 9-HETE (CHEBI:72785), LTE4 (CHEBI:15650), 15-epi-LXA4 (PubChem-compound 9841438), 20-carboxy-LTB4 (PubChem-compound 5280877), 15-keto-PGE2 (PubChem-compound 5280719), 19-HETE (Wikidata Q27132956), 12-HHTrE (PubChem-compound 5312765), 12-oxo-ETE (CHEBI:34151), 11(12)-EpETrE (PubChem-compound 5283204), 8-HpETE (PubChem-compound 6438881), LTB4 (CHEBI:15647), LTA4 (PubChem-compound 5280383), PGJ2 (PubChem-compound 5280884), 15-epi-LXB4 (CHEBI:63991), tetranor-TXB2, 8-oxo-ETE (Wikidata Q27145567), 15-keto-PGD2 (PubChem-compound 5280727), TXB2 (CHEBI:28728), EXE4 (CHEBI:63986), 12-HpETE (CHEBI:15626), 15(R)-HpETE (PubChem-compound 10042663), 8-HETE (HMDB04679), 15-HETE (CHEBI:64017), 8,15-DiHETE (HMDB10219), 5-HpETE (PubChem-compound 5283171), 15-oxo-ETE (CHEBI:15559), 13,14-dihydro-15-keto-PGD2 (PubChem-compound 5283036), LXB4 (CHEBI:6499), Trioxilin B3 (CHEBI:35032), 13,14-dihydro-15-keto-PGF2alpha (PubChem-compound 5283039), PGB2 (PubChem-compound 5280881), LXA4 (Wikidata Q27082450), EXC4 (CHEBI:63984), LTF4 (CHEBI:27491), 11-HETE (Wikidata Q27140010), 8,9-DiHETrE (CHEBI:63970), 20-HETE (CHEBI:34306), 12-HETE (HMDB06111), PGI2 (CHEBI:15552), 12,20-DiHETE (HMDB60105), 9-HpETE (CHEBI:78732), 11-HpETE (PubChem-compound 5283174), HXB3 (CHEBI:34784), 15-HpETE (HMDB62688), ARA (HMDB01043), 5,20-DiHETE (HMDB62614), 5-oxo-ETE (PubChem-compound 5283159), LTD4 (CHEBI:28666), PGH2 (CHEBI:15554), PGF2alpha (CHEBI:15553), EXD4 (CHEBI:63985), 14(15)-EpETrE (PubChem-compound 5283205), LTC4 (CHEBI:16978), 5-HETE (HMDB11134), 17-HETE (HMDB12598), 18-HETE (CHEBI:63579), 11,12-DiHETrE (CHEBI:63969), 20-hydroxy-LTB4 (PubChem-compound 5280745), tetranor-PGEM (PubChem-compound 161468), Δ12-PGD2 (CAS 64072-89-5), 15d-PGD2 (HMDB0060046)

Literature for components:
- TBXAS1: PMID 21942677
References:
- Smith WL et al. (2011) Enzymes of the cyclooxygenase pathways of prostanoid biosynthesis. Chem Rev. PMID 21942677